MNXR109967: N-acetyllactosaminide beta-1,3-N-acetylglucosaminyltransferase

Reaction: UDP (MNXM1102130) + nLc7Cer (MNXM9255) = nLc6Cer (MNXM4137) + UDP-N-acetyl-D-glucosamine (MNXM736712)
Not balanced or not checked.
EC numbers: 2.4.1.149 (N-acetyllactosaminide beta-1,3-N-acetylglucosaminyltransferase)

The same reaction in each source database:
- KEGG R05974: UDP-N-acetyl-D-glucosamine + nLc6Cer <=> UDP + nLc7Cer
